Pathway: L-histidine degradation into L-glutamate
Organism: Roseobacter denitrificans (strain ATCC 33942 / OCh 114) (Erythrobacter sp. (strain OCh 114)) (Roseobacter denitrificans)

Class: Amino-acid degradation

Sub-pathway: N-formimidoyl-L-glutamate from L-histidine
Step 1 of 3: Histidine ammonia-lyase, gene hutH (RD1_3678), UniProt Q162E2, EC 4.3.1.3
  L-histidine = trans-urocanate + NH4(+) [RHEA:21232]
  Location: Cytoplasm
  Evidence for the pathway: by sequence model
Step 3 of 3: Imidazolonepropionase, gene hutI (RD1_3677), UniProt Q162E3, EC 3.5.2.7
  4-imidazolone-5-propanoate + H2O = N-formimidoyl-L-glutamate [RHEA:23660]
  Cofactors: Zn(2+), Fe(3+)
  Location: Cytoplasm
  Function: Catalyzes the hydrolytic cleavage of the carbon-nitrogen bond in imidazolone-5-propanoate to yield N-formimidoyl-L-glutamate. It is the third step in the universal histidine degradation pathway.
  Evidence for the pathway: by sequence model
